quinoline
Danio rerio, Comparative Toxicogenomics Database, MeSH C037219

Effects on cell and tissue processes:
- quinoline affects chemosensory behavior, in Embryo, Nonmammalian (PMID 29094189)
- quinoline affects optomotor response, in Embryo, Nonmammalian (PMID 29094189)
